# hsa-miR-720

Organism: Homo sapiens
Source: miRTarBase
Content: experimentally tested microRNA to target interactions; genes are those of the organism named

Repressed targets with strong evidence (2):
- TWIST1 (twist family bHLH transcription factor 1): Luciferase reporter assay, qRT-PCR, Western blot; PMID 24085799
- VASH1 (vasohibin 1): Luciferase reporter assay, Microarray, qRT-PCR, Western blot; PMID 24558106
